MNXR120980: reaction in the MetaNetX namespace

Reaction: N-demethylindolmycin + (2S)-2-amino-5-iminopentanoate = (2R,4E)-2-amino-5-({[(2S,3R)-2-hydroxy-3-(1H-indol-3-yl)butanamido]methanimidoyl}amino)pent-4-enoate
Mass and charge balanced.
EC numbers: 4.3.3

The same reaction in each source database:
- MetaCyc RXN-17532: (2R,4E)-2-amino-5-({[(2S,3R)-2-hydroxy-3-(1H-indol-3-yl)butanamido]methanimidoyl}amino)pent-4-enoate => N-demethylindolmycin + (2S)-2-amino-5-iminopentanoate
